Pathway figure: This schematic illustrates how the exosome-mediated pathological network drives glomerular and tubulointerstitial injury in DKD under metabolic stress
Paper: Exosome-mediated cell-cell communication: a new perspective on the mechanisms and therapeutic potential of diabetic microvascular complications. Ye-xin Chen, et al. Front Pharmacol. 2026 May 29;17(NA). PMC13259670, F2
Automatic matches of the figure's words to Homo sapiens gene names (unchecked): TNFAIP3, TEC, MIR1269B, FGF9

Caption: This schematic illustrates how the exosome-mediated pathological network drives glomerular and tubulointerstitial injury in DKD under metabolic stress. Metabolic stress induces target cells, including GECs, podocytes, and MCs, to release exosomes carrying specific miRNA cargos. These exosomes trigger exacerbated inflammation, podocyte EMT, MCs extracellular matrix deposition, and glomerulosclerosis by activating specific signaling pathways. Meanwhile, exosomes secreted by TECs target recipient cells, such as macrophages and renal fibroblasts, and further exacerbate inflammatory infiltration, EMT, and fibrosis via specific proteins and pathways. Collectively, exosomes multi-dimensionally link metabolic dysregulation to the pathological progression of DKD, establishing a core mechanistic framework. GECs, Glomerular Endothelial Cells; VEGF, Vascular Endothelial Growth Factor; MCs, Mesangial Cells; RCN3, Reticulocalbin 3; EMT, Epithelial-to-Mesenchymal Transition; TECs, Renal Tubular Epithelial Cells; Dll4, Delta-like Ligand 4; FGF9, Fibroblast Growth Factor 9
